Pathway figure: Metabolic-associated fatty liver disease and lipoprotein metabolism
Paper: Metabolic-associated fatty liver disease and lipoprotein metabolism. Joerg Heeren, et al. Mol Metab. 2021 Aug;50:101238. PMC8324684, F3
Candidate Homo sapiens genes, from OCR of the figure and alias matching: TG, APOB, MTTP, TM6SF2

Caption: Relationship of liver steatosis with the VLDL secretory pathway. One important feature of hepatocytes is the ability to efficiently export excess triglycerides and other lipids as VLDL. (A) If the rate of VLDL assembly and secretion is limiting, triglycerides are diverted to lipid droplets and the extent of steatosis increases. Impairment of VLDL secretion can be caused by naturally occurring mutations in proteins pivotal for VLDL production (APOB, MTTP, TM6SF2), by insulin action, lack of the major VLDL surface lipid phosphatidylcholine and possibly by reduced polyunsaturated fatty acids (PUFA) or by endoplasmic reticulum stress. (B) Clinical studies report that VLDL secretion, and in parallel dyslipidemia, increase with progression of MAFLD along with liver steatosis. A plateau is reached at the MAFL or the steatohepatitis stage, probably because the VLDL secretory capacity has reached a limit. In advanced liver disease such as cirrhosis VLDL secretion is reduced again, likely reflecting the loss of functional hepatocytes.
